Pathway figure: Neuroimmune crosstalk through extracellular vesicles in health and disease
Paper: Neuroimmune crosstalk through extracellular vesicles in health and disease. Jean-Christophe Delpech, et al. Trends Neurosci. ;42(5):361-372. PMC6486849, Figure 1:
Automatic matches of the figure's words to Homo sapiens gene names (unchecked): TNF, IL18, P2RX7

Caption: Schematic representation of extracellular vesicle transfer between different cell types within the central nervous system. Arrows indicate the direction of transfer, and are labeled with the contents of EVs commonly found for that cell-to-cell communication pathway and with some of the functional roles identified for the pathway. EVs can transfer contents between various pairs among the cell types depicted in the figure, i.e. neurons, microglia, astrocytes and oligodendrocytes. See text for complete details. ATP stimulation is included for microglia and astrocytes, whose cargo is modulated depending on activation state.
